SMUG1 (Homo sapiens): relations recorded in Comparative Toxicogenomics Database

SMUG1 controls consumption of 5-chlorouracil [PMID 20104909].
SMUG1 is affected by (-)-epigallocatechin 3-gallate [PMID 22079256]; 5-aza-2'-deoxycytidine [PMID 23300844]; acrolein [PMID 32699268]; acrylamide [PMID 32763439]; aflatoxin B1 [PMID 27153756]; all-trans-retinoic acid [PMID 33167477]; alpha-pinene [PMID 32699268]; atrazine [PMID 22378314]; benzo[a]pyrene [PMID 27901495]; bisphenol A [PMID 30816183, 32528016, 36232920]; cadmium atom [PMID 35301059]; cisplatin [PMID 23300844, 27392435]; copper(II) sulfate [PMID 19549813]; doxorubicin [PMID 29803840]; ketoconazole [PMID 36621641]; lead(0) [PMID 19921347]; ozone [PMID 32699268]; potassium chromate [PMID 22079256]; temozolomide [PMID 31758290]; urethane [PMID 28818685]; valproic acid [PMID 23179753, 25979313, 29154799]; volatile organic compound [PMID 32699268].